Relations of Homo sapiens KRTAP19-4 in Comparative Toxicogenomics Database, through Pathway Commons

KRTAP19-4 is affected by (+)-catechin [PMID 24763279]; benzo[a]pyrene [PMID 27901495]; sodium arsenite [PMID 25879800]; valproic acid [PMID 29154799].